iEC1372_W3110: Benzoate degradation
Organism: Escherichia coli str. K-12 substr. W3110
1 reaction and 1 gene.
The model file names no subsystems; reactions are grouped by the subsystem or pathway that their identifiers have in BiGG, VMH, KEGG or MetaCyc, so a group may be only a fragment of its pathway.

1. 3-oxoadipyl-CoA thiolase (3OXCOAT), EC 2.3.1.16, 2.3.1.174
   CoA + 3-Oxoadipyl-CoA => Acetyl-CoA + Succinyl-CoA  (cytosol)
   Genes: Y7U_RS07345